Compound: H+ (part 8 of 9)
KEGG compound C00080

Reactions
* 5-Hydroxypentanoate + NAD+ <=> 5-Oxopentanoate + NADH + H+ (R10981, EC 1.1.1.-)
* 5-Oxopentanoate + NADP+ + H2O <=> Glutarate + NADPH + H+ (R10982, EC 1.2.1.-)
* L-Serine + NADP+ <=> Aminoacetaldehyde + CO2 + NADPH + H+ (R10984, EC 1.1.1.276)
* L-Serine + NAD+ <=> 2-Aminomalonate semialdehyde + NADH + H+ (R10985, EC 1.1.1.387)
* L-Serine + NAD+ <=> Aminoacetaldehyde + CO2 + NADH + H+ (R10986, EC 1.1.1.387)
* L-Rhamnose + NAD+ <=> L-Rhamnono-1,4-lactone + NADH + H+ (R10995, EC 1.1.1.378)
* Phytoceramide + 2 Ferrocytochrome b5 + Oxygen + 2 H+ <=> (2'R)-2'-Hydroxyphytoceramide + 2 Ferricytochrome b5 + H2O (R11001, EC 1.14.18.6)
* 1-Acyl-2-oleoyl-sn-glycero-3-phosphocholine + 2 Ferrocytochrome b5 + Oxygen + 2 H+ <=> 1-Acyl-2-[(12R)-12-hydroxyoleoyl]-sn-glycero-3-phosphocholine + 2 Ferricytochrome b5 + H2O (R11002, EC 1.14.18.4)
* Dihydroceramide + 2 Ferrocytochrome b5 + Oxygen + 2 H+ <=> (2'R)-2'-Hydroxydihydroceramide + 2 Ferricytochrome b5 + H2O (R11003, EC 1.14.18.7)
* N-Acylsphingosine + 2 Ferrocytochrome b5 + Oxygen + 2 H+ <=> (4E,8E)-Sphinga-4,8-dienine ceramide + 2 Ferricytochrome b5 + 2 H2O (R11005, EC 1.14.19.18)
* (4E,8E)-Sphinga-4,8-dienine ceramide + 2 Ferrocytochrome b5 + Oxygen + 2 H+ <=> (4E,8E,10E)-Sphinga-4,8,10-trienine ceramide + 2 Ferricytochrome b5 + 2 H2O (R11006, EC 1.14.19.19)
* Cholesterol + Oxygen + NADH + H+ <=> 7-Dehydrocholesterol + NAD+ + 2 H2O (R11007, EC 1.14.19.21)
* Cholesterol + Oxygen + NADPH + H+ <=> 7-Dehydrocholesterol + NADP+ + 2 H2O (R11008, EC 1.14.19.21)
* Phytoceramide + 2 Ferrocytochrome b5 + Oxygen + 2 H+ <=> (4R,8E)-4-Hydroxysphing-8-enine ceramide + 2 Ferricytochrome b5 + 2 H2O (R11009, EC 1.14.19.29)
* Phytoceramide + 2 Ferrocytochrome b5 + Oxygen + 2 H+ <=> (4R,8Z)-4-Hydroxysphing-8-enine ceramide + 2 Ferricytochrome b5 + 2 H2O (R11010, EC 1.14.19.29)
* Palmitoyl-CoA + 2 Ferrocytochrome b5 + Oxygen + 2 H+ <=> (14E)-Hexadec-14-enoyl-CoA + 2 Ferricytochrome b5 + 2 H2O (R11011, EC 1.14.19.32)
* Palmitoyl-CoA + 2 Ferrocytochrome b5 + Oxygen + 2 H+ <=> (14Z)-Hexadec-14-enoyl-CoA + 2 Ferricytochrome b5 + 2 H2O (R11012, EC 1.14.19.32)
* 5,6,7,8-Tetrahydromonapterin + NADP+ <=> 7,8-Dihydromonapterin + NADPH + H+ (R11019, EC 1.5.1.50)
* (R)-5,6-Dihydrothymine + NAD+ <=> Thymine + NADH + H+ (R11026, EC 1.3.1.1)
* 5-Guanidino-2-oxopentanoate + NADH + H+ + Ammonia <=> L-Arginine + NAD+ + H2O (R11031, EC 1.4.1.25)
* 5-Guanidino-2-oxopentanoate + NADPH + H+ + Ammonia <=> L-Arginine + NADP+ + H2O (R11032, EC 1.4.1.25)
* 2-Dehydro-3-deoxy-L-galactonate + NAD+ <=> (4S)-4,6-Dihydroxy-2,5-dioxohexanoate + NADH + H+ (R11035, EC 1.1.1.389)
* Sulfoquinovose + NAD+ <=> 6-Deoxy-6-sulfo-D-glucono-1,5-lactone + NADH + H+ (R11036, EC 1.1.1.390)
* Oleoyl-CoA + 2 Ferrocytochrome b5 + Oxygen + 2 H+ <=> Linoleoyl-CoA + 2 Ferricytochrome b5 + 2 H2O (R11043, EC 1.14.19.6)
* Palmitoleoyl-CoA + 2 Ferrocytochrome b5 + Oxygen + 2 H+ <=> (9Z,12Z)-Hexadeca-9,12-dienoyl-CoA + 2 Ferricytochrome b5 + 2 H2O (R11044, EC 1.14.19.6)
* dTDP-3,4-dioxo-2,6-dideoxy-D-glucose + NADPH + H+ <=> dTDP-4-oxo-2,6-dideoxy-D-allose + NADP+ (R11051, EC 1.1.1.-)
* 2-Hydroxybenzoyl-CoA + NADH + H+ + Oxygen <=> Gentisyl-CoA + NAD+ + H2O (R11056, EC 1.14.13.209)
* 8,11,14-Eicosatrienoyl-CoA + 2 Ferrocytochrome b5 + Oxygen + 2 H+ <=> Arachidonyl-CoA + 2 Ferricytochrome b5 + 2 H2O (R11059, EC 1.14.19.44)
* (8Z,11Z,14Z,17Z)-Icosatetraenoyl-CoA + 2 Ferrocytochrome b5 + Oxygen + 2 H+ <=> (5Z,8Z,11Z,14Z,17Z)-Icosapentaenoyl-CoA + 2 Ferricytochrome b5 + 2 H2O (R11060, EC 1.14.19.44)
* 2-Phytyl-1,4-naphthoquinone + NADPH + H+ <=> Demethylphylloquinol + NADP+ (R11061, EC 1.6.5.12)
* (3E)-3-[(1R,5R,6S)-5-Hydroxy-7-oxabicyclo[4.1.0]heptan-2-ylidene]-2-oxopropanoate + NADH + H+ <=> 3-[(1R,2S,5R,6S)-5-Hydroxy-7-oxabicyclo[4.1.0]heptan-2-yl]-2-oxopropanoate + NAD+ (R11067)
* S-Adenosylmethioninamine + Norspermidine <=> 5'-Methylthioadenosine + Norspermine + H+ (R11088, EC 2.5.1.126)
* S-Adenosylmethioninamine + Norspermine <=> 5'-Methylthioadenosine + Caldopentamine + H+ (R11089, EC 2.5.1.127)
* 2,6-Dichloro-p-benzoquinone + NADH + H+ <=> 2,6-Dichlorohydroquinone + NAD+ (R11091)
* 2,5-Dichloro-p-benzoquinone + NADH + H+ <=> 2,5-Dichlorohydroquinone + NAD+ (R11092)
* 5-Chloro-2-hydroxy-p-benzoquinone + NADH + H+ <=> 5-Chloro-1,2,4-trihydroxybenzene + NAD+ (R11093)
* 24-Methylenecholesterol + NADPH + H+ <=> 24-epi-Campesterol + NADP+ (R11096, EC 1.3.1.-)
* 24-epi-Campesterol + NADPH + H+ + Oxygen <=> Brassicasterol + NADP+ + 2 H2O (R11097, EC 1.14.19.41)
* Monodechloroaminopyrrolnitrin + FADH2 + Cl- + Oxygen + H+ <=> Aminopyrrolnitrin + FAD + 2 H2O (R11106, EC 1.14.19.-)
* Aminopyrrolnitrin + 2 NADPH + 2 Oxygen + 2 H+ <=> Pyrrolnitrin + 2 NADP+ + 2 H2O (R11107, EC 1.14.13.-)
* Hexadecanoyl-[acp] + 2 Reduced ferredoxin + Oxygen + 2 H+ <=> (4Z)-Hexadec-4-enoyl-[acyl-carrier protein] + 2 Oxidized ferredoxin + 2 H2O (R11108, EC 1.14.19.11)
* Hexadecanoyl-[acp] + 2 Reduced ferredoxin + Oxygen + 2 H+ <=> (6Z)-Hexadec-6-enoyl-[acyl-carrier protein] + 2 Oxidized ferredoxin + 2 H2O (R11109, EC 1.14.19.26)
* (9Z,12Z,15Z,18Z,21Z)-Tetracosapentaenoyl-CoA + 2 Ferrocytochrome b5 + Oxygen + 2 H+ <=> (6Z,9Z,12Z,15Z,18Z,21Z)-Tetracosahexaenoyl-CoA + 2 Ferricytochrome b5 + 2 H2O (R11110, EC 1.14.19.3)
* (9Z,12Z,15Z,18Z)-Tetracosatetraenoyl-CoA + 2 Ferrocytochrome b5 + Oxygen + 2 H+ <=> (6Z,9Z,12Z,15Z,18Z)-Tetracosapentaenoyl-CoA + 2 Ferricytochrome b5 + 2 H2O (R11111, EC 1.14.19.3)
* Chromopyrrolate + 2 Oxygen + 2 NADH + 3 H+ <=> K-252c + 2 CO2 + 3 H2O + 2 NAD+ (R11121, EC 1.13.12.-)
* Acetyl-CoA + 5 Malonyl-CoA + 3 NADPH + 3 H+ <=> 5-Methyl-1-naphthoate + 6 CoA + 5 CO2 + 4 H2O + 3 NADP+ (R11124, EC 2.3.1.236)
* Acetyl-CoA + 5 Malonyl-CoA + 2 NADPH + 2 H+ <=> 2-Hydroxy-5-methyl-1-naphthoate + 6 CoA + 5 CO2 + 3 H2O + 2 NADP+ (R11125, EC 2.3.1.237)
* Protodeoxyviolaceinic acid + Oxygen + NADPH + H+ <=> Deoxyviolaceinic acid + NADP+ + H2O (R11132, EC 1.14.13.224)
* Protodeoxyviolaceinic acid + NADPH + Oxygen + H+ <=> Protoviolaceinic acid + NADP+ + H2O (R11134, EC 1.14.13.217)
* Protoviolaceinic acid + Oxygen + NADPH + H+ <=> Violaceinic acid + NADP+ + H2O (R11135, EC 1.14.13.224)
* 3alpha,7alpha,12alpha-Trihydroxy-5beta-cholestane + 6 Reduced adrenal ferredoxin + 6 H+ + 3 Oxygen <=> 3alpha,7alpha,12alpha-Trihydroxy-5beta-cholestanoate + 6 Oxidized adrenal ferredoxin + 4 H2O (R11142, EC 1.14.15.15)
* Isolithocholate + NAD+ <=> 3-Oxo-5beta-cholanate + NADH + H+ (R11144, EC 1.1.1.391)
* Lithocholic acid + NADP+ <=> 3-Oxo-5beta-cholanate + NADPH + H+ (R11145, EC 1.1.1.392)
* Isolithocholate + NADP+ <=> 3-Oxo-5beta-cholanate + NADPH + H+ (R11146, EC 1.1.1.393)
* 3,4-Dihydroxy-2-methy-4-[(2E,6E)-farnesyl]-3,4-dihydroquinoline 1-oxide + NAD+ <=> 4-Hydroxy-2-methyl-3-oxo-4-[(2E,6E)-farnesyl]-3,4-dihydroquinoline 1-oxide + NADH + H+ (R11147, EC 1.1.1.394)
* Aurachin B + NAD+ + H2O <=> 4-Hydroxy-2-methyl-3-oxo-4-[(2E,6E)-farnesyl]-3,4-dihydroquinoline 1-oxide + NADH + H+ (R11149, EC 1.1.1.394)
* 4-Methyl-5-nitrocatechol + NADH + Oxygen + H+ <=> 2-Hydroxy-5-methylquinone + NAD+ + Nitrite + H2O (R11150, EC 1.14.13.210)
* Rifampicin + NADH + Oxygen + H+ <=> 2-Hydroxy-2,27-secorifampicin + NAD+ + H2O (R11151, EC 1.14.13.211)
* Rifampicin + NADPH + Oxygen + H+ <=> 2-Hydroxy-2,27-secorifampicin + NADP+ + H2O (R11152, EC 1.14.13.211)
* 1,3,7-Trimethyluric acid + NADH + H+ + Oxygen <=> 1,3,7-Trimethyl-5-hydroxyisourate + NAD+ + H2O (R11153, EC 1.14.13.212)
* Protoasukamycin + NADH + H+ + Oxygen <=> 4-Hydroxyprotoasukamycin + NAD+ + H2O (R11155, EC 1.14.13.215)
* Asperlicin C + NADH + H+ + Oxygen <=> Asperlicin E + NAD+ + H2O (R11156, EC 1.14.13.216)
* Asperlicin C + NADPH + H+ + Oxygen <=> Asperlicin E + NADP+ + H2O (R11157, EC 1.14.13.216)
* Protodeoxyviolaceinic acid + NADH + H+ + Oxygen <=> Protoviolaceinic acid + NAD+ + H2O (R11158, EC 1.14.13.217)
* Dibenzothiophene-5,5-dioxide + Reduced FMN + Oxygen + NADH <=> 2'-Hydroxybiphenyl-2-sulfinate + FMN + H2O + NAD+ + H+ (R11164, EC 1.14.14.22)
* Nicotine + 2 Ferricytochrome c <=> N-Methylmyosmine + 2 Ferrocytochrome c + 2 H+ (R11175, EC 1.4.2.2, 1.5.3.-)
* Nicotine + 2 Ferricytochrome c + H2O <=> Pseudooxynicotine + 2 Ferrocytochrome c + 2 H+ (R11177)
* 2,4-Dimethylphenol + 4 Oxidized azurin + H2O <=> 4-Hydroxy-3-methylbenzaldehyde + 4 Reduced azurin + 4 H+ (R11194, EC 1.17.9.1)
* 4-Hydroxy-3-methylbenzaldehyde + NADP+ + H2O <=> 4-Hydroxy-3-methylbenzoate + NADPH + H+ (R11195, EC 1.2.1.96)
* 4-Hydroxyisophthalate + Oxygen + NADH + H+ <=> 3,4-Dihydroxybenzoate + H2O + NAD+ + CO2 (R11197, EC 1.14.13.-)
* 4-Hydroxyisophthalate + Oxygen + NADPH + H+ <=> 3,4-Dihydroxybenzoate + H2O + NADP+ + CO2 (R11198, EC 1.14.13.-)
* Bacteriochlorophyll a + 3 NADP+ <=> Geranylgeranyl bacteriochlorophyllide a + 3 NADPH + 3 H+ (R11226, EC 1.3.1.111)
* Pheophorbide a + 2 Reduced ferredoxin + 2 H+ + Oxygen <=> Epoxypheophorbide a + 2 Oxidized ferredoxin + H2O (R11227, EC 1.14.15.17)
* (S)-2,3,4,5-Tetrahydropyridine-2-carboxylate + NAD+ + 2 H2O <=> L-2-Aminoadipate + NADH + H+ (R11231, EC 1.2.1.31)
* (S)-2,3,4,5-Tetrahydropyridine-2-carboxylate + NADP+ + 2 H2O <=> L-2-Aminoadipate + NADPH + H+ (R11232, EC 1.2.1.31)
* 5-epi-Valiolone 7-phosphate + NADH + H+ <=> 5-epi-Valiolol 7-phosphate + NAD+ (R11243, EC 1.1.1.-)
* Ribostamycin + NAD+ <=> 3''-Oxoribostamycin + NADH + H+ (R11265, EC 1.1.1.-)
* 3''-Oxoribostamycin + NADPH + H+ <=> Xylostasin + NADP+ (R11266, EC 1.1.1.-)
* 4'-Oxolividamine + NADPH + H+ <=> Lividamine + NADP+ (R11276, EC 1.1.1.-)
* 4'-Oxonebramine + NADPH + H+ <=> Nebramine + NADP+ (R11277, EC 1.1.1.-)
* Gentamicin A2 + NAD+ <=> 3''-Oxogentamicin A2 + NADH + H+ (R11290, EC 1.1.1.-)
* Gentamicin A + Methylcobalamin + S-Adenosyl-L-methionine + H+ + e- <=> Gentamicin X2 + Cob(II)alamin + 5'-Deoxyadenosine + L-Methionine (R11293, EC 2.1.1.-)
* Secalciferol + 2 Reduced adrenal ferredoxin + 2 H+ + Oxygen <=> Calcitetrol + Oxidized adrenal ferredoxin + H2O (R11324, EC 1.14.15.18)
* 2 Ubiquinol + Oxygen + 4 H+ <=> 2 Ubiquinone + 2 H2O + 4 H+ (R11325, EC 7.1.1.7)
* Fe-coproporphyrin III + 2 H+ <=> Coproporphyrin III + Fe2+ (R11329, EC 4.99.1.9)
* 2 Ubiquinol + Oxygen + 8 H+ <=> 2 Ubiquinone + 2 H2O + 8 H+ (R11335, EC 7.1.1.3)
* (2S,3R)-2-Hydroxy-3-(indol-3-yl)butanoate + NAD+ <=> (R)-3-(Indol-3-yl)-2-oxobutyrate + NADH + H+ (R11336, EC 1.1.1.397)
* (R)-2-Hydroxyglutarate + NAD+ <=> 2-Oxoglutarate + NADH + H+ (R11337, EC 1.1.1.399)
* 2-Methylpropane-1,2-diol + NAD+ <=> 2-Hydroxy-2-methylpropanal + NADH + H+ (R11338, EC 1.1.1.400)
* 2-Dehydro-3-deoxy-L-rhamnonate + NAD+ <=> 2,4-Diketo-3-deoxy-L-fuconate + NADH + H+ (R11339, EC 1.1.1.401)
* D-Erythritol 1-phosphate + NADP+ <=> D-Erythrulose 1-phosphate + NADPH + H+ (R11341, EC 1.1.1.402)
* D-Threitol + NAD+ <=> D-Erythrulose + NADH + H+ (R11342, EC 1.1.1.403)
* 1-Butanol + Ferricytochrome c <=> Butanal + Ferrocytochrome c + H+ (R11343, EC 1.1.2.9)
* Resorcinol + NADH + H+ + Oxygen <=> Benzene-1,2,4-triol + NAD+ + H2O (R11347, EC 1.14.13.220)
* Testosterone + Reduced ferredoxin + Oxygen + H+ <=> 1alpha-Hydroxytestosterone + H2O + Oxidized ferredoxin (R11349, EC 1.14.15.19)
* 2-Hydroxy-2-methylpropanal + NAD+ + H2O <=> 2-Hydroxy-2-methylpropanoate + NADH + H+ (R11350, EC 1.2.1.98)
* (25S)-26-Hydroxycholest-4-en-3-one + 2 Reduced ferredoxin + 2 H+ + Oxygen <=> (25S)-26-Oxocholest-4-en-3-one + 2 Oxidized ferredoxin + 2 H2O (R11355, EC 1.14.15.29)
* (25S)-26-Oxocholest-4-en-3-one + 2 Reduced ferredoxin + 2 H+ + Oxygen <=> Delta4-Dafachronic acid + 2 Oxidized ferredoxin + H2O (R11356, EC 1.14.15.29)
* Cholest-4-en-3-one + 6 Reduced ferredoxin + 6 H+ + 3 Oxygen <=> Delta4-Dafachronic acid + 6 Oxidized ferredoxin + 4 H2O (R11357, EC 1.14.15.29)
* (S)-beta-Tyrosyl-[pcp] + FADH2 + Cl- + Oxygen + H+ <=> (S)-3-Chloro-beta-tyrosyl-[pcp] + FAD + 2 H2O (R11368, EC 1.14.19.-)
* Protoviolaceinic acid + Oxygen + NADH + H+ <=> Violaceinic acid + NAD+ + H2O (R11373, EC 1.14.13.224)
* Protodeoxyviolaceinic acid + Oxygen + NADH + H+ <=> Deoxyviolaceinic acid + NAD+ + H2O (R11374, EC 1.14.13.224)
* Aurachin C + NADH + H+ + Oxygen <=> 4-Hydroxy-2-methyl-3-oxo-4-[(2E,6E)-farnesyl]-3,4-dihydroquinoline 1-oxide + NAD+ + H2O (R11382, EC 1.14.13.222)
* Aurachin C + NADPH + H+ + Oxygen <=> 4-Hydroxy-2-methyl-3-oxo-4-[(2E,6E)-farnesyl]-3,4-dihydroquinoline 1-oxide + NADP+ + H2O (R11383, EC 1.14.13.222)
* Aurachin C + NADH + H+ + Oxygen <=> Aurachin C epoxide + NAD+ + H2O (R11384, EC 1.14.13.222)
* Aurachin C + NADPH + H+ + Oxygen <=> Aurachin C epoxide + NADP+ + H2O (R11385, EC 1.14.13.222)
* (R)-2-Aza-beta-tyrosyl-[pcp] + FADH2 + Cl- + Oxygen + H+ <=> (R)-2-Aza-3-chloro-beta-tyrosyl-[pcp] + FAD + 2 H2O (R11393, EC 1.14.19.-)
* 3-Hydroxy-4-methylanthranilyl-[aryl-carrier protein] + NADH + H+ + Oxygen <=> 3,5-Dihydroxy-4-methylanthranilyl-[aryl-carrier protein] + NAD+ + H2O (R11424, EC 1.14.13.223)
* [F-actin]-L-methionine + NADPH + Oxygen + H+ <=> [F-actin]-L-methionine-(R)-S-oxide + NADP+ + H2O (R11425, EC 1.14.13.225)
* (2S,3R)-Flavan-3-ol + 2 NADP+ <=> Anthocyanidin with a 3-hydroxy group + 2 NADPH + H+ (R11426, EC 1.3.1.112)
* (2S,3S)-Flavan-3-ol + 2 NADP+ <=> Anthocyanidin with a 3-hydroxy group + 2 NADPH + H+ (R11427, EC 1.3.1.112)
* 8 Malonyl-CoA + 7 NADPH + 7 H+ + Acyl-carrier protein <=> 3-Hydroxyhexadeca-4,6,8,10,12,14-hexaenoyl-[acp] + 8 CoA + 8 CO2 + 6 H2O + 7 NADP+ (R11435)
* 2 Malonyl-CoA + Acyl-carrier protein + 2 NADPH + 2 H+ + S-Adenosyl-L-methionine <=> (S)-2-Methylbutanoyl-[acp] + 2 CoA + 2 CO2 + 2 NADP+ + S-Adenosyl-L-homocysteine + H2O (R11445, EC 2.3.1.244)
* (-)-Jasmonic acid + NADPH + H+ + Oxygen <=> trans-12-Hydroxyjasmonic acid + NADP+ + H2O (R11446, EC 1.14.13.228)
* tert-Butyl alcohol + NADPH + H+ + Oxygen <=> 2-Methylpropane-1,2-diol + NADP+ + H2O (R11447, EC 1.14.13.229)
* Butane + NADH + H+ + Oxygen <=> 1-Butanol + NAD+ + H2O (R11448, EC 1.14.13.230)
* Tetracycline + NADPH + H+ + Oxygen <=> 11a-Hydroxytetracycline + NADP+ + H2O (R11449, EC 1.14.13.231)
* Eicosanoyl-CoA + 4 Methylmalonyl-CoA + 8 NADPH + 8 H+ + Acyl-carrier protein <=> C32-Mycocerosyl-[acp] + 5 CoA + 4 CO2 + 8 NADP+ + 4 H2O (R11450, EC 2.3.1.111)
* Stearoyl-CoA + 3 Methylmalonyl-CoA + 6 NADPH + 6 H+ + Acyl-carrier protein <=> C27-Mycolipanoyl-[acp] + 4 CoA + 3 CO2 + 6 NADP+ + 3 H2O (R11451, EC 2.3.1.252)
* Vitamin D3 + Oxygen + 2 Reduced ferredoxin + 2 H+ <=> Calcidiol + 2 Oxidized ferredoxin + H2O (R11458, EC 1.14.15.22)
* Calcidiol + Oxygen + 2 Reduced ferredoxin + 2 H+ <=> Calcitriol + 2 Oxidized ferredoxin + H2O (R11459, EC 1.14.15.22)
* dTDP-glucose + 2 NAD+ + H2O <=> dTDP-D-glucuronate + 2 NADH + 2 H+ (R11471, EC 1.1.1.-)
* dTDP-D-glucuronate + NAD+ <=> dTDP-4-oxo-alpha-D-xylose + CO2 + NADH + H+ (R11472, EC 1.1.1.-)
* dTDP-4-oxo-2-deoxy-alpha-D-pentos-2-ene + NADPH + H+ <=> dTDP-4-oxo-2-deoxy-beta-L-xylose + NADP+ (R11474, EC 1.1.1.-)
* tert-Amyl alcohol + NADPH + H+ + Oxygen <=> Isoprenyl alcohol + NADP+ + 2 H2O (R11477, EC 1.14.19.48)
* Tetracycline + FADH2 + Cl- + Oxygen + H+ <=> Chlortetracycline + FAD + 2 H2O (R11478, EC 1.14.19.49)
* Reduced flavodoxin + NADP+ <=> Oxidized flavodoxin + NADPH + H+ (R11485, EC 1.19.1.1)
* (2R,3S,4S)-Leucoanthocyanidin + NADP+ <=> (2R,3R)-Dihydroflavonol + NADPH + H+ (R11500, EC 1.1.1.219)
* 1,2-Dihydro-beta-NAD + H+ + Oxygen <=> NAD+ + Hydrogen peroxide (R11504, EC 1.6.3.5)
* 1,6-Dihydro-beta-NAD + H+ + Oxygen <=> NAD+ + Hydrogen peroxide (R11505, EC 1.6.3.5)
* Geranylgeranyl bacteriochlorophyllide b + 3 NADPH + 3 H+ <=> Bacteriochlorophyll b + 3 NADP+ (R11518, EC 1.3.1.111)
* Protochlorophyllide + 2 Oxidized ferredoxin <=> Divinylprotochlorophyllide + 2 Reduced ferredoxin + 2 H+ (R11519, EC 1.3.7.13)
* Oxytetracycline + NADPH + H+ + Oxygen <=> 11a-Hydroxyoxytetracycline + NADP+ + H2O (R11525, EC 1.14.13.231)
* Chlortetracycline + NADPH + H+ + Oxygen <=> 11a-Hydroxy-7-chlortetracycline + NADP+ + H2O (R11526, EC 1.14.13.231)
* Bacteriochlorophyllide g + 2 Oxidized ferredoxin + ADP + Orthophosphate <=> Divinyl chlorophyllide a + 2 Reduced ferredoxin + ATP + H2O + 2 H+ (R11531, EC 1.3.7.14)
* S-Adenosyl-L-methionine + Phenazine-1-carboxylate + H+ <=> S-Adenosyl-L-homocysteine + 5-Methylphenazine-1-carboxylate (R11533, EC 2.1.1.327)
* Phenazine-1-carboxylate + NADH + Oxygen + H+ <=> 1-Hydroxyphenazine + NAD+ + CO2 + H2O (R11578, EC 1.14.13.218)
* Heme + 6 Reduced ferredoxin + 3 Oxygen + 6 H+ <=> Biliverdin + Fe2+ + CO + 6 Oxidized ferredoxin + 3 H2O (R11579, EC 1.14.15.20)
* Molybdoenzyme molybdenum cofactor + L-Cysteine + Reduced acceptor + H+ <=> Thio-molybdenum cofactor + L-Alanine + H2O + Acceptor (R11583, EC 2.8.1.9)
* Tetrachlorohydroquinone + NAD+ <=> Chloranil + NADH + H+ (R11585, EC 1.1.1.404)
* 4-Hydroxybenzoyl-[acp] + 8 Malonyl-CoA + 16 NADPH + 16 H+ <=> 17-(4-Hydroxyphenyl)heptadecanoyl-[acp] + 8 CO2 + 8 CoA + 16 NADP+ + 8 H2O (R11615, EC 2.3.1.261)
* 4-Hydroxybenzoyl-[acp] + 9 Malonyl-CoA + 18 NADPH + 18 H+ <=> 19-(4-Hydroxyphenyl)nonadecanoyl-[acp] + 9 CO2 + 9 CoA + 18 NADP+ + 9 H2O (R11616, EC 2.3.1.261)
* Sirohydrochlorin + Nickel(2+) <=> Nickel-sirohydrochlorin + 2 H+ (R11626, EC 4.99.1.11)
* Galactitol + NAD+ <=> L-Tagatose + NADH + H+ (R11637, EC 1.1.1.406)
* D-Altritol + NAD+ <=> D-Tagatose + NADH + H+ (R11638, EC 1.1.1.407)
* Linoleoyl-[glycerolipid] + 2 Ferrocytochrome b5 + Oxygen + 2 H+ <=> Pinolenoyl-[glycerolipid] + 2 Ferricytochrome b5 + 2 H2O (R11644, EC 1.14.19.12)
* alpha-Linolenoyl-[glycerolipid] + 2 Ferrocytochrome b5 + Oxygen + 2 H+ <=> Coniferonoyl-[glycerolipid] + 2 Ferricytochrome b5 + 2 H2O (R11645, EC 1.14.19.12)
* N-[(2S)-2-Amino-2-carboxyethyl]-L-glutamate + NAD+ + H2O <=> 2-Oxoglutarate + L-2,3-Diaminopropanoate + NADH + H+ (R11655, EC 1.5.1.51)
* 4-Keto-2-undecylpyrroline + NADPH + H+ <=> 2-Undecylpyrrole + NADP+ + H2O (R11663)
* 4-Keto-2-undecylpyrroline + NADH + H+ <=> 2-Undecylpyrrole + NAD+ + H2O (R11666)
* 4-Hydroxy-2,2'-bipyrrole-5-methanol + NADP+ <=> 4-Hydroxy-2,2'-bipyrrole-5-carbaldehyde + NADPH + H+ (R11668)
* 4-Hydroxy-2,2'-bipyrrole-5-methanol + NAD+ <=> 4-Hydroxy-2,2'-bipyrrole-5-carbaldehyde + NADH + H+ (R11669)
* (2S)-3-Sulfolactaldehyde + NAD+ + H2O <=> (S)-3-Sulfolactate + NADH + H+ (R11677, EC 1.2.1.97)
* (2S)-3-Sulfolactaldehyde + NADP+ + H2O <=> (S)-3-Sulfolactate + NADPH + H+ (R11678, EC 1.2.1.97)
* L-2-Aminoadipate 6-semialdehyde + NADP+ + AMP + Diphosphate <=> L-2-Aminoadipate + NADPH + H+ + ATP (R11679, EC 1.2.1.95)
* (13S,14R)-13-O-Acetyl-1,8-dihydroxy-cis-N-methylcanadine <=> 4'-O-Desmethyl-3-O-acetylpapaveroxine + H+ (R11691)
* Narcotoline hemiacetal + NAD+ <=> Narcotoline + NADH + H+ (R11696, EC 1.1.1.415)
* 4-Phospho-D-threonate + NAD+ <=> Glycerone phosphate + NADH + CO2 + H+ (R11724, EC 1.1.1.408)
* 4-Phospho-D-erythronate + NAD+ <=> Glycerone phosphate + CO2 + NADH + H+ (R11726, EC 1.1.1.409)
* Indole-3-acetate + NADH + H+ + Oxygen <=> (2-Hydroxy-1H-indol-3-yl)acetate + NAD+ + H2O (R11730, EC 1.14.13.235)
* Formylmethanofuran + 2 Oxidized ferredoxin + H2O <=> Methanofuran + 2 Reduced ferredoxin + CO2 + 2 H+ (R11743, EC 1.2.7.12)
* Hydroxylaminobenzene + 2 NADP+ + H2O <=> Nitrobenzene + 2 NADPH + 2 H+ (R11744, EC 1.7.1.16)
* Norcraugsodine + NADPH + H+ <=> Norbelladine + NADP+ (R11751, EC 1.4.1.-)
* 6-(1'-Hydroxy-2'-oxopropyl)-tetrahydropterin + NADP+ <=> 6-Pyruvoyltetrahydropterin + NADPH + H+ (R11763, EC 1.1.1.153, 1.1.1.213)
* Tetrahydrobiopterin + NADP+ <=> 6-(1'-Hydroxy-2'-oxopropyl)-tetrahydropterin + NADPH + H+ (R11764, EC 1.1.1.21)
* Tetrahydrobiopterin + NADP+ <=> 7,8-Dihydrobiopterin + NADPH + H+ (R11765, EC 1.5.1.3, 1.5.1.33)
* 2,5-Dioxopentanoate + NAD+ + H2O <=> 2-Oxoglutarate + NADH + H+ (R11768, EC 1.2.1.-)
* 2,4,6/3,5-Pentahydroxycyclohexanone + NAD+ <=> 3-Dehydro-scyllo-inosose + NADH + H+ (R11770, EC 1.1.1.-)
* (2R,3S)-2-Alkyl-3-hydroxyalkanoate + NADP+ <=> (R)-2-Alkyl-3-oxoalkanoate + NADPH + H+ (R11774, EC 1.1.1.412)
* (3R,4R)-3-[(1S)-1-Hydroxyalkyl]-4-(hydroxymethyl)oxolan-2-one + NADP+ <=> (3R,4R)-3-Alkanoyl-4-(hydroxymethyl)oxolan-2-one + NADPH + H+ (R11776, EC 1.1.1.413)
* omega-(Methylthio)alkyl-glucosinolate + NADPH + H+ + Oxygen <=> omega-(Methylsulfinyl)alkyl-glucosinolate + NADP+ + H2O (R11804, EC 1.14.13.237)
* Dimethylamine + NADPH + H+ + Oxygen <=> Methylamine + Formaldehyde + NADP+ + H2O (R11805, EC 1.14.13.238)
* 2 Formate + NAD+ + 2 Oxidized ferredoxin <=> 2 CO2 + NADH + H+ + 2 Reduced ferredoxin (R11818, EC 1.17.1.11)
* L-Carnitine + NADH + H+ + Oxygen <=> (3R)-3-Hydroxy-4-oxobutanoate + Trimethylamine + NAD+ + H2O (R11875, EC 1.14.13.239)
* 2 4-Sulfanylbutanoate + NAD+ <=> 4,4'-Disulfanediyldibutanoate + NADH + H+ (R11876, EC 1.8.1.20)
* (4R)-4,2'-Dihydroxyisoflavan + NADP+ <=> (3R)-2'-Hydroxyisoflavanone + NADPH + H+ (R11877, EC 1.1.1.348)
* 4 Manganese(2+) + 2 Oxygen + 4 H2O <=> 4 Mn(IV)O2 + 8 H+ (R11880, EC 1.16.3.3)
* 4 Manganese(2+) + Oxygen + 4 H+ <=> 4 Manganese(3+) + 2 H2O (R11881, EC 1.16.3.3)
* 4 Manganese(3+) + Oxygen + 6 H2O <=> 4 Mn(IV)O2 + 12 H+ (R11882, EC 1.16.3.3)
* 2 Ubiquinol <=> 2 Ubiquinone + 4 H+ + 4 e- (R11885, EC 7.1.1.7)
* Oxygen + 4 H+ + 4 e- <=> 2 H2O (R11886, EC 7.1.1.7)
* Vinyl chloride + NADH + H+ + Oxygen <=> Chloroethylene oxide + NAD+ + H2O (R11901, EC 1.14.13.69)
* Acetylhydrazine + NADPH + H+ + Oxygen <=> Hepatotoxins + NADP+ + H2O (R11904, EC 1.14.14.-)
* L-Carnitine + NADPH + H+ + Oxygen <=> (3R)-3-Hydroxy-4-oxobutanoate + Trimethylamine + NADP+ + H2O (R11911, EC 1.14.13.239)
* [(3S,4R)-4-Alkanoyl-5-oxooxolan-3-yl]methyl phosphate + NADP+ <=> (4-Alkanoyl-5-oxo-2,5-dihydrofuran-3-yl)methyl phosphate + NADPH + H+ (R11927, EC 1.3.1.113)
* Coenzyme B + Coenzyme M + 2 Coenzyme F420 + 2 Reduced ferredoxin + 2 H+ <=> Coenzyme M 7-mercaptoheptanoylthreonine-phosphate heterodisulfide + 2 Reduced coenzyme F420 + 2 Oxidized ferredoxin (R11928, EC 1.8.98.4)
* Coenzyme B + Coenzyme M + 2 Oxidized ferredoxin <=> Coenzyme M 7-mercaptoheptanoylthreonine-phosphate heterodisulfide + 2 Reduced ferredoxin + 2 H+ (R11931, EC 1.8.7.3)
* Coenzyme B + Coenzyme M + 2 Reduced ferredoxin + 2 H+ <=> Coenzyme M 7-mercaptoheptanoylthreonine-phosphate heterodisulfide + 2 Oxidized ferredoxin + 2 Hydrogen (R11943, EC 1.8.98.5)
* Coenzyme B + Coenzyme M + 2 Reduced ferredoxin + 2 CO2 + 2 H+ <=> Coenzyme M 7-mercaptoheptanoylthreonine-phosphate heterodisulfide + 2 Oxidized ferredoxin + 2 Formate (R11944, EC 1.8.98.6)
* Ubiquinone + NADH + H+ + 4 H+ <=> Ubiquinol + NAD+ + 4 H+ (R11945, EC 7.1.1.2)
* Retinol + 2 Reduced adrenal ferredoxin + 2 H+ + Oxygen <=> all-trans-3,4-Didehydroretinol + 2 Oxidized adrenal ferredoxin + 2 H2O (R11952, EC 1.14.19.53)
* [SoxY protein]-S-disulfanyl-L-cysteine + 6 Ferricytochrome c + 3 H2O <=> [SoxY protein]-S-sulfosulfanyl-L-cysteine + 6 Ferrocytochrome c + 6 H+ (R11971, EC 1.8.2.6)
* (4S)- 2,3-Dehydroflavan-3,4-diol + H+ <=> Anthocyanidin with a 3-hydroxy group + H2O (R11992, EC 1.14.20.4)
* (2R,3S,4S)-Leucoanthocyanidin + 2-Oxoglutarate + Oxygen + H+ <=> Anthocyanidin with a 3-hydroxy group + Succinate + CO2 + 2 H2O (R11993, EC 1.14.20.4)
* 4-Hydroxybenzoate + 2 NADPH + 2 Bromide + 2 Oxygen + 4 H+ <=> 2,4-Dibromophenol + 2 NADP+ + CO2 + 4 H2O (R12013, EC 1.14.19.55)
* 4-Hydroxybenzoate + NADPH + Bromide + Oxygen + 2 H+ <=> 3-Bromo-4-hydroxybenzoate + NADP+ + 2 H2O (R12015, EC 1.14.19.55)
* 3-Bromo-4-hydroxybenzoate + NADPH + Bromide + Oxygen + 2 H+ <=> 2,4-Dibromophenol + NADP+ + CO2 + 2 H2O (R12016, EC 1.14.19.55)
* 3,4-Dihydroxybenzoate + 2 NADPH + 2 Bromide + 2 Oxygen + 4 H+ <=> 3,5-Dibromobenzene-1,2-diol + 2 NADP+ + CO2 + 4 H2O (R12018, EC 1.14.19.55)
* 3,4-Dihydroxybenzoate + NADPH + Bromide + Oxygen + 2 H+ <=> 3-Bromo-4,5-dihydroxybenzoate + NADP+ + 2 H2O (R12019, EC 1.14.19.55)
* 3-Bromo-4,5-dihydroxybenzoate + NADPH + Bromide + Oxygen + 2 H+ <=> 3,5-Dibromobenzene-1,2-diol + NADP+ + CO2 + 2 H2O (R12020, EC 1.14.19.55)
* cis-3-[2,2-Dichloro-1-(4-chlorophenyl)vinyl]-6-chlorocyclohexa-3,5-diene-1,2-diol + NAD+ <=> 1,1-Dichloro-2-(dihydroxy-4'-chlorophenyl)-2-(4'-chlorophenyl)ethylene + NADH + H+ (R12025, EC 1.3.1.-)
* L-Tryptophan + FADH2 + Cl- + Oxygen + H+ <=> 5-Chloro-L-tryptophan + FAD + 2 H2O (R12031, EC 1.14.19.58)
* L-Tryptophan + FADH2 + Cl- + Oxygen + H+ <=> 6-Chloro-L-tryptophan + FAD + 2 H2O (R12032, EC 1.14.19.59)
* D-Tryptophan + FADH2 + Cl- + Oxygen + H+ <=> 6-Chloro-D-tryptophan + FAD + 2 H2O (R12033, EC 1.14.19.59)
* 7-Chloro-L-tryptophan + FADH2 + Cl- + Oxygen + H+ <=> 6,7-Dichloro-L-tryptophan + FAD + 2 H2O (R12034, EC 1.14.19.60)
* Anthranilate + N,N-Dimethyl-1,4-phenylenediamine + 2 NAD+ <=> Methyl red + 2 NADH + 2 H+ (R12035, EC 1.7.1.17)
* Stearoyl-CoA + NADPH + H+ + Oxygen <=> Oleoyl-CoA + NADP+ + 2 H2O (R12048, EC 1.14.19.-)
* Aurachin D + NADPH + H+ + Oxygen <=> Aurachin C + NADP+ + H2O (R12051, EC 1.14.13.-)
* Aurachin B + NADPH + H+ + Oxygen <=> Aurachin B epoxide + NADP+ + H2O (R12052, EC 1.14.13.-)
* Aurachin B + NADH + H+ + Oxygen <=> Aurachin B epoxide + NAD+ + H2O (R12053, EC 1.14.13.-)
* Dihydrorhizobitoxine + 2 Reduced ferredoxin + Oxygen + 2 H+ <=> Rhizobitoxine + 2 Oxidized ferredoxin + 2 H2O (R12074, EC 1.14.19.61)
* 12 Reduced ferredoxin + 12 H+ + Nitrogen + 40 ATP + 40 H2O <=> 12 Oxidized ferredoxin + 3 Hydrogen + 2 Ammonia + 40 ADP + 40 Orthophosphate (R12084, EC 1.18.6.2)
* Dihydrochanoclavine-I aldehyde + NADP+ <=> Chanoclavine-I aldehyde + NADPH + H+ (R12090, EC 1.3.1.100)
* Dihydrochanoclavine-I aldehyde + H+ <=> 6,8-Dimethyl-6,7-didehydroergoline + H2O (R12091)
* Chanoclavine-I aldehyde + H+ <=> 6,8-Dimethyl-6,7,8,9-tetradehydroergoline + H2O (R12094)
* 3-Oxocholan-24-oyl-CoA + NAD+ <=> 3-Oxochol-4-en-24-oyl-CoA + NADH + H+ (R12105, EC 1.3.1.114)
* 3-Oxochol-4-en-24-oyl-CoA + NAD+ <=> 3-Oxochola-4,6-dien-24-oyl-CoA + NADH + H+ (R12106, EC 1.3.1.114)
* 12alpha-Hydroxy-3-oxocholan-24-oyl-CoA + NAD+ <=> 12alpha-Hydroxy-3-oxochol-4-en-24-oyl-CoA + NADH + H+ (R12107, EC 1.3.1.114)
* 12alpha-Hydroxy-3-oxochol-4-en-24-oyl-CoA + NAD+ <=> 12alpha-Hydroxy-3-oxochola-4,6-dien-24-oyl-CoA + NADH + H+ (R12108, EC 1.3.1.114)
* 7alpha,12alpha-Dihydroxy-3-oxochol-24-oyl-CoA + NAD+ <=> 7alpha,12alpha-Dihydroxy-3-oxochol-4-en-24-oyl-CoA + NADH + H+ (R12109, EC 1.3.1.115)
* 7alpha-Hydroxy-3-oxochol-24-oyl-CoA + NAD+ <=> 7alpha-Hydroxy-3-oxochol-4-en-24-oyl-CoA + NADH + H+ (R12110, EC 1.3.1.115)
* 7beta-Hydroxy-3-oxochol-24-oyl-CoA + NAD+ <=> 7beta-Hydroxy-3-oxochol-4-en-24-oyl-CoA + NADH + H+ (R12111, EC 1.3.1.116)
* Dihydro-4-coumaroyl-CoA + NADP+ <=> p-Coumaroyl-CoA + NADPH + H+ (R12112, EC 1.3.1.117)
* Dihydroferuloyl-CoA + NADP+ <=> Feruloyl-CoA + NADPH + H+ (R12113, EC 1.3.1.117)
* 4-Cresol + 2 Oxidized azurin + H2O <=> p-Hydroxybenzyl alcohol + 2 Reduced azurin + 2 H+ (R12133, EC 1.17.9.1)
* p-Hydroxybenzyl alcohol + 2 Oxidized azurin <=> 4-Hydroxybenzaldehyde + 2 Reduced azurin + 2 H+ (R12134, EC 1.17.9.1)
* 9-Hydroxy-12-oxo-10(E),15(Z)-octadecadienoic acid + NADPH + H+ <=> 9-Hydroxy-12-oxo-15(Z)-octadecenoic acid + NADP+ (R12141, EC 1.3.1.-)
* L-Galactono-1,4-lactone + 4 Ferricytochrome c <=> Dehydroascorbate + 4 Ferrocytochrome c + 4 H+ (R12144, EC 1.3.2.3)
* L-Galactonate + NAD+ <=> D-Tagaturonate + NADH + H+ (R12146, EC 1.1.1.414)
* L-Galactose + NADP+ <=> L-Galactono-1,5-lactone + NADPH + H+ (R12156, EC 1.1.1.-)
* [SoxY protein]-L-cysteine + Thiosulfate + 2 Ferricytochrome c <=> [SoxY protein]-S-sulfosulfanyl-L-cysteine + 2 Ferrocytochrome c + 2 H+ (R12163, EC 2.8.5.2)
* [SoxY protein]-S-sulfanyl-L-cysteine + Thiosulfate + 2 Ferricytochrome c <=> [SoxY protein]-S-(2-sulfodisulfanyl)-L-cysteine + 2 Ferrocytochrome c + 2 H+ (R12164, EC 2.8.5.2)
* Oleoyl-CoA + 2 Ferrocytochrome b5 + Oxygen + 2 H+ <=> (6Z,9Z)-Octadecadienoyl-CoA + 2 Ferricytochrome b5 + 2 H2O (R12167, EC 1.14.19.3)
* Icosenoyl-CoA + 2 Ferrocytochrome b5 + Oxygen + 2 H+ <=> (8Z,11Z)-Icosadienoyl-CoA + 2 Ferricytochrome b5 + 2 H2O (R12168, EC 1.14.19.3)
* (8Z,11Z)-Icosadienoyl-CoA + 2 Ferrocytochrome b5 + Oxygen + 2 H+ <=> (5Z,8Z,11Z)-Icosatrienoyl-CoA + 2 Ferricytochrome b5 + 2 H2O (R12169, EC 1.14.19.44)
* (11Z,14Z,17Z)-Icosatrienoyl-CoA + 2 Ferrocytochrome b5 + Oxygen + 2 H+ <=> (8Z,11Z,14Z,17Z)-Icosatetraenoyl-CoA + 2 Ferricytochrome b5 + 2 H2O (R12170, EC 1.14.19.3)
* (11Z,14Z)-Icosadienoyl-CoA + 2 Ferrocytochrome b5 + Oxygen + 2 H+ <=> 8,11,14-Eicosatrienoyl-CoA + 2 Ferricytochrome b5 + 2 H2O (R12171, EC 1.14.19.3)
* Palmitoyl-CoA + 2 Ferrocytochrome b5 + Oxygen + 2 H+ <=> Sapienoyl-CoA + 2 Ferricytochrome b5 + 2 H2O (R12172, EC 1.14.19.3)
* Palmitoyl-CoA + 2 Ferrocytochrome b5 + Oxygen + 2 H+ <=> Palmitoleoyl-CoA + 2 Ferricytochrome b5 + 2 H2O (R12173, EC 1.14.19.1)
* Linoleoyl-CoA + 2 Ferrocytochrome b5 + Oxygen + 2 H+ <=> (9Z,12Z,15Z)-Octadecatrienoyl-CoA + 2 Ferricytochrome b5 + 2 H2O (R12205, EC 1.14.19.-)
* 5-Aminopentanal + NAD+ + H2O <=> 5-Aminopentanoate + NADH + H+ (R12215, EC 1.2.1.19)
* 1-Hexacosanoyl-2-acyl-[phosphoglycerolipid] + 2 Ferrocytochrome b5 + Oxygen + 2 H+ <=> 1-[(17Z)-Hexacos-17-enoyl]-2-acyl-[phosphoglycerolipid] + 2 Ferricytochrome b5 + 2 H2O (R12233, EC 1.14.19.75)
* 1-Tetracosanoyl-2-acyl-[phosphoglycerolipid] + 2 Ferrocytochrome b5 + Oxygen + 2 H+ <=> 1-[(15Z)-Tetracos-15-enoyl]-2-acyl-[phosphoglycerolipid] + 2 Ferricytochrome b5 + 2 H2O (R12234, EC 1.14.19.75)
* L-Tyrosinal + NADP+ + AMP + Diphosphate <=> L-Tyrosine + NADPH + H+ + ATP (R12235, EC 1.2.1.101)
* Meromycolyl-[acyl-carrier protein] + NAD+ <=> trans-Delta2-Meromycolyl-[acyl-carrier protein] + NADH + H+ (R12236, EC 1.3.1.118)
* Staphylopine + NADP+ + H2O <=> (2S)-2-Amino-4-{[(1R)-1-carboxy-2-(1H-imidazol-4-yl)ethyl]amino}butanoate + Pyruvate + NADPH + H+ (R12237, EC 1.5.1.52)
* (R)-3-(3,4-Dihydroxyphenyl)lactate + NADP+ <=> 3-(3,4-Dihydroxyphenyl)pyruvate + NADPH + H+ (R12252, EC 1.1.1.237)
* (R)-(Indol-3-yl)lactate + NAD+ <=> Indolepyruvate + NADH + H+ (R12256, EC 1.1.1.110)
* Isopyridoxal + NAD+ + H2O <=> 3-Hydroxy-4-hydroxymethyl-2-methylpyridine-5-carboxylate + NADH + H+ (R12265, EC 1.2.1.102)
* Prephytoene diphosphate + NADPH + H+ <=> Lycopaoctaene + Diphosphate + NADP+ (R12280, EC 2.5.1.148)
* 2 Geranylgeranyl diphosphate + NADPH + H+ <=> Lycopaoctaene + 2 Diphosphate + NADP+ (R12281, EC 2.5.1.148)
* Tetrahydroalstonine + [Reduced NADPH---hemoprotein reductase] + Oxygen <=> Alstonine + [Oxidized NADPH---hemoprotein reductase] + 2 H2O + 2 H+ (R12282, EC 1.14.14.-)
* 14alpha-Methylsteroid + 6 Reduced ferredoxin + 6 H+ + 3 Oxygen <=> Delta14-Steroid + Formate + 6 Oxidized ferredoxin + 4 H2O (R12317, EC 1.14.15.36)
* 14alpha-Methylsteroid + 2 Reduced ferredoxin + 2 H+ + Oxygen <=> 14alpha-Hydroxymethylsteroid + 2 Oxidized ferredoxin + H2O (R12318, EC 1.14.15.36)
* Dimethyl sulfide + NADH + H+ + Oxygen <=> Dimethyl sulfoxide + NAD+ + H2O (R12319, EC 1.14.13.245)
* Dimethyl sulfoxide + NADH + H+ + Oxygen <=> Dimethyl sulfone + NAD+ + H2O (R12320, EC 1.14.13.245)
* 14alpha-Hydroxymethylsteroid + 2 Reduced ferredoxin + 2 H+ + Oxygen <=> 14alpha-Formylsteroid + 2 Oxidized ferredoxin + 2 H2O (R12321, EC 1.14.15.36)
* 14alpha-Formylsteroid + 2 Reduced ferredoxin + 2 H+ + Oxygen <=> Delta14-Steroid + Formate + 2 Oxidized ferredoxin + H2O (R12322, EC 1.14.15.36)
